Kl (MGI:MGI:1101771)
Organism: Mus musculus
Type: Gene Ontology causal activity model

Annotated activities:
- Kl acts causally upstream of or within energy reserve metabolic process (occurs in brown fat) [mutant phenotype: PMID 11095966]
- Kl acts causally upstream of or within calcium ion homeostasis [genetic interaction: PMID 22285620]
- Kl acts causally upstream of or within energy reserve metabolic process (occurs in white fat) [mutant phenotype: PMID 11095966]
- Kl acts causally upstream of or within positive regulation of MAPKKK cascade by fibroblast growth factor receptor signaling pathway [genetic interaction: PMID 16436388]
- Kl acts causally upstream of or within determination of adult lifespan [mutant phenotype: PMID 9363890]
- Kl has protein binding; input Fgfr3 [physical interaction: PMID 16436388]
- Kl has protein binding; input Fgfr4 [physical interaction: PMID 16436388]
- Kl has protein binding; input Fgfr2 [physical interaction: PMID 16436388]
Other statements:
- Kl (located in extracellular region) [sequence similarity: PMID 9537505]
- Kl (located in membrane) [sequence similarity: PMID 9537505]